TIAM2: innate immunity interactions
Curated in InnateDB. Organism: Homo sapiens.

RNF2 interacts with TIAM2 (physical association). anti bait coimmunoprecipitation, epithelial cell, prostate gland, PMID 24457600; affinity chromatography technology, PMID 24457600